Organism: Shewanella denitrificans OS217
Source: RegPrecise 3
Regulator type: Transcription factor
Regulation mode: repressor
Size: 1 genes in 1 operons
Method: comparative genomics reconstruction; positions are relative to the first gene's start codon

Regulated operons:
- nnrS2. Site: ACAatCATtaTAaATaCcTGT at -110 (score 4.4). Genes: nnrS2 (Sden_2837): NnrS protein involved in response to NO.

Regulon: NsrR regulon
Biological process: Nitrosative stress response
Effector: Nitric oxide
Regulator family: Rrf2
Regulator locus tag: Sden_3702
Regulog: NsrR - Shewanellaceae
